(4S,5R)-4,5,6-Trihydroxy-2-iminohexanoate
KEGG compound C20845

## Properties
* Formula: C6H11NO5
* Exact mass: 177.0637
* Mol weight: 177.1552

## Reactions
* (2Z,4S,5R)-2-Amino-4,5,6-trihydroxyhex-2-enoate <=> (4S,5R)-4,5,6-Trihydroxy-2-iminohexanoate (R10774, EC 4.3.1.9)
* (4S,5R)-4,5,6-Trihydroxy-2-iminohexanoate + H2O <=> 2-Dehydro-3-deoxy-D-gluconate + Ammonia (R10775, EC 4.3.1.9)

## Cross-references
* PubChem: 254741311
